Leu_leader regulon
Shewanella loihica PV-4, RegPrecise 3

Biological process: Branched-chain amino acid biosynthesis
Regulator family: RF00512
Regulog: Leu_leader - Shewanellaceae
Regulator type: RNA regulatory element
Size: 4 genes in 1 operons
Method: comparative genomics reconstruction; positions are relative to the first gene's start codon

Regulated operons:
Operon leuA-leuB-leuC-leuD
  Element: GGAGAATGTAGTGTT... at -134 (score 20.6)
  leuA (Shew_3472): 2-isopropylmalate synthase (EC 2.3.3.13)
  leuB (Shew_3471): 3-isopropylmalate dehydrogenase (EC 1.1.1.85)
  leuC (Shew_3470): 3-isopropylmalate dehydratase large subunit (EC 4.2.1.33)
  leuD (Shew_3469): 3-isopropylmalate dehydratase small subunit (EC 4.2.1.33)
